Regulon: HexR regulon
Species: Proteus mirabilis HI4320
Database: RegPrecise 3
Biological process: Central carbohydrate metabolism
Effector: 2-keto-3-deoxy-6-phosphogluconate
Regulator family: RpiR
Regulator locus tag: PMI1156
Regulog: HexR - Enterobacteriales
Regulator type: Transcription factor
Regulation mode: repressor
Size: 4 genes in 4 operons
Method: comparative genomics reconstruction; positions are relative to the first gene's start codon

Regulated operons:
Operon ybfA
  Site: GTGAAATTTAATTACAC at -130 (score 5)
  ybfA (PMI0555): Putative exported protein
Operon zwf
  Site: ATGTAACAAAATTACAA at -41 (score 5.7)
  zwf (PMI1157): Glucose-6-phosphate 1-dehydrogenase (EC 1.1.1.49)
Operon hexR
  Site: TTGTAATTTTGTTACAT at -330 (score 5.7)
  hexR (PMI1156): Central carbohydrate metabolism transcription regulator HexR, RpiR family
Operon ppc
  Sites: CCGTAATTAAATTTCAG at -205 (score 4.9); ATGAAAATTAATTACAC at -89 (score 4.7)
  ppc (PMI3227): Phosphoenolpyruvate carboxylase (EC 4.1.1.31)
